MNXR157306: FAD 5

Reaction: 1-eicosanoyl-CoA (MNXM1092948) + FAD (MNXM1364149) + CoA (MNXM727276) + NAD(+) (MNXM8) = Octadecanoyl-CoA (MNXM1093481) + NADH (MNXM10) + acetyl-CoA (MNXM1104266) + FADH2 (MNXM1105762)
Not balanced or not checked.
Compounds:
- 1-eicosanoyl-CoA (MNXM1092948; biggM:eiscoa)
- FAD (MNXM1364149; chebi:57692), C27H33N9O15P2, charge 0, SMILES CC1=CC2=C(C=C1C)N(C[C@H](O)[C@H](O)[C@H](O)COP(=O)(O)OP(=O)(O)OC[C@H]1O[C@@H](N3C=NC4=C3N=CN=C4N)[C@H](O)[C@@H]1O)C1=NC(=O)NC(=O)C1=N2
- CoA (MNXM727276; chebi:57287), C21H32N7O16P3S, charge -4, SMILES CC(C)(COP(=O)([O-])OP(=O)([O-])OC[C@H]1O[C@@H](N2C=NC3=C2N=CN=C3N)[C@H](O)[C@@H]1OP(=O)([O-])[O-])[C@@H](O)C(=O)NCCC(=O)NCCS
- NAD(+) (MNXM8; chebi:57540), C21H26N7O14P2, charge -1, SMILES NC(=O)C1=CC=C[N+]([C@@H]2O[C@H](COP(=O)([O-])OP(=O)([O-])OC[C@H]3O[C@@H](N4C=NC5=C4N=CN=C5N)[C@H](O)[C@@H]3O)[C@@H](O)[C@H]2O)=C1
- Octadecanoyl-CoA (MNXM1093481; biggM:octdcoa)
- NADH (MNXM10; chebi:57945), C21H27N7O14P2, charge -2, SMILES NC(=O)C1=CN([C@@H]2O[C@H](COP(=O)([O-])OP(=O)([O-])OC[C@H]3O[C@@H](N4C=NC5=C4N=CN=C5N)[C@H](O)[C@@H]3O)[C@@H](O)[C@H]2O)C=CC1
- acetyl-CoA (MNXM1104266; chebi:57288), C23H34N7O17P3S, charge -4, SMILES CC(=O)SCCNC(=O)CCNC(=O)[C@H](O)C(C)(C)COP(=O)([O-])OP(=O)([O-])OC[C@H]1O[C@@H](N2C=NC3=C2N=CN=C3N)[C@H](O)[C@@H]1OP(=O)([O-])[O-]
- FADH2 (MNXM1105762; chebi:58307), C27H33N9O15P2, charge -2, SMILES CC1=CC2=C(C=C1C)N(C[C@H](O)[C@H](O)[C@H](O)COP(=O)([O-])OP(=O)([O-])OC[C@H]1O[C@@H](N3C=NC4=C3N=CN=C4N)[C@H](O)[C@@H]1O)C1=C(N2)C(=O)NC(=O)N1

The same reaction in each source database:
- BiGG FAD_5 (FAD 5): Acetyl-CoA + Flavin adenine dinucleotide reduced + Nicotinamide adenine dinucleotide - reduced + Octadecanoyl-CoA = Coenzyme A + Flavin adenine dinucleotide oxidized + Nicotinamide adenine dinucleotide + 1-eicosanoyl-CoA
